Regulated entity: HTR2A
Type: protein
Organism: Homo sapiens
Identifier: P28223
Protein name: 5-hydroxytryptamine receptor 2A

Curated causal relations that act on it:
1. quetiapine (chemical) up-regulates the activity of HTR2A by chemical activation.
  Evidence (PMID 8935801; Mus musculus, L-929 cell): Risperidone and its active metabolite 9-OH-risperidone were compared to reference antipsychotic drugs (haloperidol, pipamperone, fluspirilene, clozapine, zotepine) and compounds under development (olanzapine, seroquel, sertindole, ORG-5222, ziprasidone) for in vitro binding to neurotransmitter receptors in brain tissue and on membranes of recombinant cells expressing cloned human receptors and for in vivo occupancy of neurotransmitter receptors in rat and guinea-pig brain following acute treatment (2 h., s.c.). The binding affinities of the compounds for various neurotransmitter receptors were measured using membrane preparations of animal brain regions and of recombinant cells expressing cloned, mostly human receptors. Receptors, tissues and cells are indicated in Table I; results are shown in Table 4A-B.
2. serotonin (small molecule) up-regulates the activity of HTR2A by chemical activation.
  Evidence (PMID 25601315; Homo sapiens, neuron): Serotonin or 5-hydroxytryptamine (5-HT) remains one of the most widely studied chemical messengers. Serotonin produces a myriad of physiological effects in humans, mediated through 14 distinct receptor subtypes, of which 13 are G protein coupled receptors (GPCRs), and one ligand-gated cation channel
3. serotonin(1+) (small molecule) up-regulates the activity of HTR2A by chemical activation.
  Evidence (PMID 31160049; Homo sapiens, HEK-293A cell; Ligand-GPCR dataset): Here we systematically quantified ligand-induced interactions between 148 GPCRs and all 11 unique G alpha subunit C-termini. For each receptor, we probed chimeric G alpha subunit activation via a transforming growth factor-alpha (TGF alpha) shedding response in HEK293 cells lacking endogenous Gq/11- and G12/13- signaling.   We defined positive coupling if any member of the subfamily scored LogRAi ≥ -1 and negative coupling if all of the members scored LogRAi < -1 (Figure 3A-B). ROC analysis gives AUC = 0.78 (Figure S4A) when considering high-confidence known coupling data and suggested a threshold of LogRAi ≥ -1.0 for defining true couplings.   The score associated to this interaction has a LogRAi ≥ -1.0.
4. 8-[4,4-bis(4-fluorophenyl)butyl]-1-phenyl-1,3,8-triazaspiro[4.5]decan-4-one (chemical) down-regulates the activity of HTR2A by chemical inhibition.
  Evidence (PMID 8935801; Mus musculus, L-929 cell): Risperidone and its active metabolite 9-OH-risperidone were compared to reference antipsychotic drugs (haloperidol, pipamperone, fluspirilene, clozapine, zotepine) and compounds under development (olanzapine, seroquel, sertindole, ORG-5222, ziprasidone) for in vitro binding to neurotransmitter receptors in brain tissue and on membranes of recombinant cells expressing cloned human receptors and for in vivo occupancy of neurotransmitter receptors in rat and guinea-pig brain following acute treatment (2 h., s.c.). The binding affinities of the compounds for various neurotransmitter receptors were measured using membrane preparations of animal brain regions and of recombinant cells expressing cloned, mostly human receptors. Receptors, tissues and cells are indicated in Table I; results are shown in Table 4A-B.
5. clozapine (chemical) down-regulates the activity of HTR2A by chemical inhibition.
  Evidence (PMID 8935801; Mus musculus, L-929 cell): Risperidone and its active metabolite 9-OH-risperidone were compared to reference antipsychotic drugs (haloperidol, pipamperone, fluspirilene, clozapine, zotepine) and compounds under development (olanzapine, seroquel, sertindole, ORG-5222, ziprasidone) for in vitro binding to neurotransmitter receptors in brain tissue and on membranes of recombinant cells expressing cloned human receptors and for in vivo occupancy of neurotransmitter receptors in rat and guinea-pig brain following acute treatment (2 h., s.c.). The binding affinities of the compounds for various neurotransmitter receptors were measured using membrane preparations of animal brain regions and of recombinant cells expressing cloned, mostly human receptors. Receptors, tissues and cells are indicated in Table I; results are shown in Table 4A-B.
6. haloperidol (chemical) down-regulates the activity of HTR2A by chemical inhibition.
  Evidence (PMID 8935801; Mus musculus, L-929 cell): Risperidone and its active metabolite 9-OH-risperidone were compared to reference antipsychotic drugs (haloperidol, pipamperone, fluspirilene, clozapine, zotepine) and compounds under development (olanzapine, seroquel, sertindole, ORG-5222, ziprasidone) for in vitro binding to neurotransmitter receptors in brain tissue and on membranes of recombinant cells expressing cloned human receptors and for in vivo occupancy of neurotransmitter receptors in rat and guinea-pig brain following acute treatment (2 h., s.c.). The binding affinities of the compounds for various neurotransmitter receptors were measured using membrane preparations of animal brain regions and of recombinant cells expressing cloned, mostly human receptors. Receptors, tissues and cells are indicated in Table I; results are shown in Table 4A-B.
7. lurasidone (chemical) down-regulates the activity of HTR2A by chemical inhibition.
  Evidence (PMID 20404009; Cricetulus longicaudatus): Lurasidone was found to have potent binding affinity for dopamine D2, 5-hydroxytryptamine 2A (5-HT2A), 5-HT7, 5-HT1A, and noradrenaline 2C receptors.
8. olanzapine (chemical) down-regulates the activity of HTR2A by chemical inhibition.
  Evidence (PMID 8935801; Mus musculus, L-929 cell): Risperidone and its active metabolite 9-OH-risperidone were compared to reference antipsychotic drugs (haloperidol, pipamperone, fluspirilene, clozapine, zotepine) and compounds under development (olanzapine, seroquel, sertindole, ORG-5222, ziprasidone) for in vitro binding to neurotransmitter receptors in brain tissue and on membranes of recombinant cells expressing cloned human receptors and for in vivo occupancy of neurotransmitter receptors in rat and guinea-pig brain following acute treatment (2 h., s.c.). The binding affinities of the compounds for various neurotransmitter receptors were measured using membrane preparations of animal brain regions and of recombinant cells expressing cloned, mostly human receptors. Receptors, tissues and cells are indicated in Table I; results are shown in Table 4A-B.
9. paliperidone (chemical) down-regulates the activity of HTR2A by chemical inhibition.
  Evidence (PMID 8935801; Mus musculus, L-929 cell): Risperidone and its active metabolite 9-OH-risperidone were compared to reference antipsychotic drugs (haloperidol, pipamperone, fluspirilene, clozapine, zotepine) and compounds under development (olanzapine, seroquel, sertindole, ORG-5222, ziprasidone) for in vitro binding to neurotransmitter receptors in brain tissue and on membranes of recombinant cells expressing cloned human receptors and for in vivo occupancy of neurotransmitter receptors in rat and guinea-pig brain following acute treatment (2 h., s.c.). The binding affinities of the compounds for various neurotransmitter receptors were measured using membrane preparations of animal brain regions and of recombinant cells expressing cloned, mostly human receptors. Receptors, tissues and cells are indicated in Table I; results are shown in Table 4A-B.
10. pipamperone (chemical) down-regulates the activity of HTR2A by chemical inhibition.
  Evidence (PMID 8935801; Mus musculus, L-929 cell): Risperidone and its active metabolite 9-OH-risperidone were compared to reference antipsychotic drugs (haloperidol, pipamperone, fluspirilene, clozapine, zotepine) and compounds under development (olanzapine, seroquel, sertindole, ORG-5222, ziprasidone) for in vitro binding to neurotransmitter receptors in brain tissue and on membranes of recombinant cells expressing cloned human receptors and for in vivo occupancy of neurotransmitter receptors in rat and guinea-pig brain following acute treatment (2 h., s.c.). The binding affinities of the compounds for various neurotransmitter receptors were measured using membrane preparations of animal brain regions and of recombinant cells expressing cloned, mostly human receptors. Receptors, tissues and cells are indicated in Table I; results are shown in Table 4A-B.
11. risperidone (chemical) down-regulates the activity of HTR2A by chemical inhibition.
  Evidence (PMID 8935801; Mus musculus): Risperidone and its active metabolite 9-OH-risperidone were compared to reference antipsychotic drugs (haloperidol, pipamperone, fluspirilene, clozapine, zotepine) and compounds under development (olanzapine, seroquel, sertindole, ORG-5222, ziprasidone) for in vitro binding to neurotransmitter receptors in brain tissue and on membranes of recombinant cells expressing cloned human receptors and for in vivo occupancy of neurotransmitter receptors in rat and guinea-pig brain following acute treatment (2 h., s.c.). The binding affinities of the compounds for various neurotransmitter receptors were measured using membrane preparations of animal brain regions and of recombinant cells expressing cloned, mostly human receptors. Receptors, tissues and cells are indicated in Table I; results are shown in Table 4A-B.
12. sertindole (chemical) down-regulates the activity of HTR2A by chemical inhibition.
  Evidence (PMID 8935801; Mus musculus, L-929 cell): Risperidone and its active metabolite 9-OH-risperidone were compared to reference antipsychotic drugs (haloperidol, pipamperone, fluspirilene, clozapine, zotepine) and compounds under development (olanzapine, seroquel, sertindole, ORG-5222, ziprasidone) for in vitro binding to neurotransmitter receptors in brain tissue and on membranes of recombinant cells expressing cloned human receptors and for in vivo occupancy of neurotransmitter receptors in rat and guinea-pig brain following acute treatment (2 h., s.c.). The binding affinities of the compounds for various neurotransmitter receptors were measured using membrane preparations of animal brain regions and of recombinant cells expressing cloned, mostly human receptors. Receptors, tissues and cells are indicated in Table I; results are shown in Table 4A-B.
13. ziprasidone (chemical) down-regulates the activity of HTR2A by chemical inhibition.
  Evidence (PMID 8935801; Mus musculus): Risperidone and its active metabolite 9-OH-risperidone were compared to reference antipsychotic drugs (haloperidol, pipamperone, fluspirilene, clozapine, zotepine) and compounds under development (olanzapine, seroquel, sertindole, ORG-5222, ziprasidone) for in vitro binding to neurotransmitter receptors in brain tissue and on membranes of recombinant cells expressing cloned human receptors and for in vivo occupancy of neurotransmitter receptors in rat and guinea-pig brain following acute treatment (2 h., s.c.). The binding affinities of the compounds for various neurotransmitter receptors were measured using membrane preparations of animal brain regions and of recombinant cells expressing cloned, mostly human receptors. Receptors, tissues and cells are indicated in Table I; results are shown in Table 4A-B.
14. zotepine (chemical) down-regulates the activity of HTR2A by chemical inhibition.
  Evidence (PMID 8935801; Mus musculus, L-929 cell): Risperidone and its active metabolite 9-OH-risperidone were compared to reference antipsychotic drugs (haloperidol, pipamperone, fluspirilene, clozapine, zotepine) and compounds under development (olanzapine, seroquel, sertindole, ORG-5222, ziprasidone) for in vitro binding to neurotransmitter receptors in brain tissue and on membranes of recombinant cells expressing cloned human receptors and for in vivo occupancy of neurotransmitter receptors in rat and guinea-pig brain following acute treatment (2 h., s.c.). The binding affinities of the compounds for various neurotransmitter receptors were measured using membrane preparations of animal brain regions and of recombinant cells expressing cloned, mostly human receptors. Receptors, tissues and cells are indicated in Table I; results are shown in Table 4A-B.